CHKA: innate immunity interactions
Curated in InnateDB. Organism: Homo sapiens.

APP physically associates with CHKA (physical association). protein array, PMID 21832049